Pathway: isopentenyl diphosphate biosynthesis via DXP pathway
Organism: Clostridium perfringens (strain 13 / Type A)

Class: Isoprenoid biosynthesis

Sub-pathway: isopentenyl diphosphate from 1-deoxy-D-xylulose 5-phosphate
Step 1 of 6: 1-deoxy-D-xylulose 5-phosphate reductoisomerase, gene dxr (CPE1694), UniProt Q8XJR1, EC 1.1.1.267
  1-deoxy-D-xylulose 5-phosphate + NADPH + H(+) => 2-C-methyl-D-erythritol 4-phosphate + NADP(+) [RHEA:13717]
  Cofactors: Mg(2+), Mn(2+)
  Function: Catalyzes the NADPH-dependent rearrangement and reduction of 1-deoxy-D-xylulose-5-phosphate (DXP) to 2-C-methyl-D-erythritol 4-phosphate (MEP).
  Evidence for the pathway: by sequence model
Step 2 of 6: 2-C-methyl-D-erythritol 4-phosphate cytidylyltransferase, gene ispD (CPE2429), UniProt Q8XHQ3, EC 2.7.7.60
  2-C-methyl-D-erythritol 4-phosphate + CTP + H(+) = 4-CDP-2-C-methyl-D-erythritol + diphosphate [RHEA:13429]
  Evidence for the pathway: by sequence model
Step 3 of 6: 4-diphosphocytidyl-2-C-methyl-D-erythritol kinase, gene ispE (CPE2212), UniProt Q8XIA9, EC 2.7.1.148
  4-CDP-2-C-methyl-D-erythritol + ATP = 4-CDP-2-C-methyl-D-erythritol 2-phosphate + ADP + H(+) [RHEA:18437]
  Function: Catalyzes the phosphorylation of the position 2 hydroxy group of 4-diphosphocytidyl-2C-methyl-D-erythritol.
  Evidence for the pathway: by sequence model
Step 4 of 6: 2-C-methyl-D-erythritol 2,4-cyclodiphosphate synthase, gene ispF (CPE2316), UniProt Q8XI08, EC 4.6.1.12
  4-CDP-2-C-methyl-D-erythritol 2-phosphate = 2-C-methyl-D-erythritol 2,4-cyclic diphosphate + CMP [RHEA:23864]
  Cofactors: a divalent metal cation
  Evidence for the pathway: by sequence model
Step 5 of 6: 4-hydroxy-3-methylbut-2-en-1-yl diphosphate synthase (flavodoxin), gene ispG (CPE1692), UniProt P58667, EC 1.17.7.3
  (2E)-4-hydroxy-3-methylbut-2-enyl diphosphate + oxidized [flavodoxin] + H2O + 2 H(+) = 2-C-methyl-D-erythritol 2,4-cyclic diphosphate + reduced [flavodoxin] [RHEA:43604]
  Cofactors: [4Fe-4S] cluster
  Evidence for the pathway: by sequence model
Step 6 of 6: 4-hydroxy-3-methylbut-2-enyl diphosphate reductase, gene ispH (CPE1085), UniProt P58675, EC 1.17.7.4
  isopentenyl diphosphate + 2 oxidized [2Fe-2S]-[ferredoxin] + H2O = (2E)-4-hydroxy-3-methylbut-2-enyl diphosphate + 2 reduced [2Fe-2S]-[ferredoxin] + 2 H(+) [RHEA:24488]
  dimethylallyl diphosphate + 2 oxidized [2Fe-2S]-[ferredoxin] + H2O = (2E)-4-hydroxy-3-methylbut-2-enyl diphosphate + 2 reduced [2Fe-2S]-[ferredoxin] + 2 H(+) [RHEA:24825]
  Cofactors: [4Fe-4S] cluster
  Function: Catalyzes the conversion of 1-hydroxy-2-methyl-2-(E)-butenyl 4-diphosphate (HMBPP) into a mixture of isopentenyl diphosphate (IPP) and dimethylallyl diphosphate (DMAPP). Acts in the terminal step of the DOXP/MEP pathway for isoprenoid precursor biosynthesis.
  Evidence for the pathway: by sequence model
